Pathway figure: Integrative Analysis of lncRNA-mRNA Profile Reveals Potential Predictors for SAPHO Syndrome
Paper: Integrative Analysis of lncRNA-mRNA Profile Reveals Potential Predictors for SAPHO Syndrome. Yuxiu Sun, et al. Front Genet. 2021;12:684520. PMC8255928, F5
Possible Homo sapiens genes, matched automatically to the figure's text: SCARF1, TRIM13, SLC31A2, MFSD11, NPIPB11, NPIPB5, MBNL1, RBM39, SMIM14, HSF1, NOP14, ANKRD42, LOXL1, TIMM50, OXSR1, LRCH3, NPIPA2, SPAG9, FCAR, TADA3, ST3GAL1, EXPH5, ADGRE2, ANKRD28, WDR73, ZNF316, ZMAT3, IKZF3, FCER1G, ZNF793, ARHGEF40, CLEC12A, ARHGAP26, PLEKHH1, GCH1, ACADVL, MARCKS, MBD4, AR, EXOSC4
Possible Mus musculus genes, matched automatically to the figure's text: Scarf1, Trim13, Slc31a2, Mfsd11, Mbnl1, Rbm39, Smim14, Hsf1, Nop14, Ankrd42, Loxl1, nr, Timm50, Oxsr1, Lrch3, Spag9, Tada3, St3gal1, Exph5, Ankrd28, Wdr73, Zmat3, Ikzf3, Fcer1g, Arhgef40, rs, Clec12a, Arhgap26, Plekhh1, Gch1, Acadvl, Marcks, Mbd4, H2, Ar, Exosc4

Caption: lncRNA-mRNA interaction network in a trans manner. Kyoto Encyclopedia of Genes and Genomes (KEGG) analysis indicated that the significantly (p < 0.05) enriched pathways in the lncRNA-targeted genes mainly included adipocytokine signaling pathway, ErbB signaling pathway, FoxO signaling pathway, etc. ().
